Drug group: Tasipimidine
KEGG drug group DG03068

Members:
- D11635  Tasipimidine (USAN/INN)
- D11636  Tasipimidine sulfate (USAN)
